Glycine biosynthesis in Salmonella paratyphi A (strain AKU_12601)

Class: Amino-acid biosynthesis

Sub-pathway: glycine from L-serine
Step 1 of 1: Serine hydroxymethyltransferase, gene glyA (SSPA0293), UniProt B5BAV4, EC 2.1.2.1
  (6R)-5,10-methylene-5,6,7,8-tetrahydrofolate + glycine + H2O = (6S)-5,6,7,8-tetrahydrofolate + L-serine [RHEA:15481]
  Cofactors: pyridoxal 5'-phosphate
  Location: Cytoplasm
  Function: Catalyzes the reversible interconversion of serine and glycine with tetrahydrofolate (THF) serving as the one-carbon carrier. This reaction serves as the major source of one-carbon groups required for the biosynthesis of purines, thymidylate, methionine, and other important biomolecules. Also exhibits THF-independent aldolase activity toward beta-hydroxyamino acids, producing glycine and aldehydes, via a retro-aldol mechanism.
  Evidence for the pathway: by sequence model
